Pathway figure: Mitochondria in embryonic heart development
Paper: Mitochondrial non-energetic function and embryonic cardiac development. Jingxian Shi, et al. Front Cell Dev Biol. 2024;12(NA). PMC11491369, F3
Text mining of the figure suggests these Homo sapiens genes: FIS1, OPA1, MFN2, MFN1, PINK1

Caption: Role of mitochondria in embryonic heart development. Cardiomyocytes produce energy (ATP) by oxidative phosphorylation or anaerobic glycolysis, and during embryonic heart development, energy metabolism shifts from anaerobic glycolysis to aerobic oxidative phosphorylation involving mitochondria. And mitochondria produce intermediary metabolites and reactive oxygen species (ROS), which are involved in signaling pathways, redox homeostasis, and gene expression, and involve transcription factors including the κB family (NF-κB), activator protein-1 family (AP1) and hypoxia-inducible transcription factors (HIFs). Additionally, mitochondrial release of cytochrome c mediates apoptosis and regulates cardiac development during the embryonic period. Also, the closure of the mitochondrial permeability transition pore (mPTP) during the embryonic period facilitates oxidative phosphorylation, which reduces ROS levels in embryonic cardiomyocytes and promotes differentiation of embryonic cardiomyocytes. Mitochondrial quality control, including mitochondrial fusion, division, and mitochondrial autophagy is mediated by the PINK1-Mfn2-Parkin complex; Mitochondrial protein-2 (MFN2) regulates mitochondrial morphology and function by participating in mitochondrial fusion. While MFN2, which is highly expressed in embryonic stage, inhibits cardiomyocyte proliferation through the Ras-Raf-ERK signaling pathway. Mitochondria in the embryonic heart binds to ER and mediates the regulation of cardiac systolic-diastolic processes by Ca2+ concentration, and also activates the Ca +-dependent NFAT signaling pathway to regulate cardiac development. GSH, glutathione. ER, endoplasmic reticulum
